MNXR174257: Streptomyces glaucescens exocytoplasmic dodeoxyribonuclease

Reaction: a double stranded DNA containing the motif CC (MNXM17410) = 5-phosphooligonucleotides (MNXM488485)
Not balanced or not checked.
Compounds:
- a double stranded DNA containing the motif CC (MNXM17410; metacycM:Double-Stranded-DNA-with-5-CC-3s), C68H86N16O62P12*10, charge -12, SMILES [*]OP(=O)([O-])OC[C@H]1O[C@@H]([*])C[C@@H]1OP(=O)([O-])OC[C@H]1O[C@@H]([*])C[C@@H]1OP(=O)([O-])OC[C@H]1O[C@@H](N2C=NC3=C2N=C(N)NC3=O)C[C@@H]1OP(=O)([O-])OC[C@H]1O[C@@H](N2C=NC3=C2N=C(N)NC3=O)C[C@@H]1OP(=O)([O-])OC[C@H]1O[C@@H]([*])C[C@@H]1OP(=O)([O-])O[*].[*]OP(=O)([O-])OC[C@H]1O[C@@H]([*])C[C@@H]1OP(=O)([O-])OC[C@H]1O[C@@H](N2C=CC(N)=NC2=O)C[C@@H]1OP(=O)([O-])OC[C@H]1O[C@@H](N2C=CC(N)=NC2=O)C[C@@H]1OP(=O)([O-])OC[C@H]1O[C@@H]([*])C[C@@H]1OP(=O)([O-])OC[C@H]1O[C@@H]([*])C[C@@H]1OP(=O)([O-])O[*]
- 5-phosphooligonucleotides (MNXM488485; seedM:cpd22168), C15H21O19P4*4, charge -5, SMILES [*]OP(=O)([O-])O[C@H]1C[C@H]([*])O[C@@H]1COP(=O)([O-])O[C@H]1C[C@H]([*])O[C@@H]1COP(=O)([O-])O[C@H]1C[C@H]([*])O[C@@H]1COP(=O)([O-])[O-]
EC numbers: 3.1.21.6 (CC-preferring endodeoxyribonuclease)

The same reaction in each source database:
- ModelSEED rxn17818 (Streptomyces glaucescens exocytoplasmic dodeoxyribonuclease; 3.1.21.6-RXN.c; CC-preferring endodeoxyribonuclease; Streptomyces glaucescens dodeoxyribonuclease): Double-Stranded-DNA-with-5-CC-3s = 5-phosphooligonucleotides
